Organism: Homo sapiens
Source: DisGeNet, disease

Members (3):
- ATOH7, FZD4, NDP

Category: RETINAL NONATTACHMENT, NONSYNDROMIC CONGENITAL